EC 2.5.1.16: spermidine synthase

Other names: aminopropyltransferase; putrescine aminopropyltransferase
Class: Transferases (EC 2.-.-.-) > Transferring alkyl or aryl groups, other than methyl groups (EC 2.5.-.-) > Transferring alkyl or aryl groups, other than methyl groups (EC 2.5.1.-)
Reaction catalysed:
- S-adenosyl 3-(methylsulfanyl)propylamine + putrescine = S-methyl-5'-thioadenosine + spermidine + H(+)
Rhea reactions: S-adenosyl 3-(methylsulfanyl)propylamine + putrescine = S-methyl-5'-thioadenosine + spermidine + H(+) (RHEA:12721)
Comments:
- The enzymes from the plant Glycine max and from mammalia are highly specific for putrescine as the amine acceptor.
- The enzymes from the bacteria Escherichia coli and Thermotoga maritima prefer putrescine but are more tolerant toward other amine acceptors, such as spermidine and cadaverine. cf. EC 2.5.1.22 and EC 2.5.1.23.
Pathways recorded on its proteins:
- Amine and polyamine biosynthesis; spermidine biosynthesis; spermidine from putrescine (232)

Swiss-Prot proteins (232 in 218 organisms):
- Acetivibrio thermocellus (strain ATCC 27405 / DSM 1237 / JCM 9322 / NBRC 103400 / NCIMB 10682 / NRRL B-4536 / VPI 7372) (Clostridium thermocellum): speE (A3DDA0)
- Aeropyrum pernix (strain ATCC 700893 / DSM 11879 / JCM 9820 / NBRC 100138 / K1): speE (Q9YE02)
- Agathobacter rectalis (strain ATCC 33656 / DSM 3377 / JCM 17463 / KCTC 5835 / VPI 0990) (Eubacterium rectale): speE (C4ZDU4)
- Alkalilimnicola ehrlichii (strain ATCC BAA-1101 / DSM 17681 / MLHE-1): speE (Q0ACK7)
- Alkaliphilus metalliredigens (strain QYMF): speE (A6TRI3)
- Alkaliphilus oremlandii (strain OhILAs) (Clostridium oremlandii (strain OhILAs)): speE (A8MLM9)
- Aquifex aeolicus (strain VF5): speE1 (O66473), speE2 (O67365)
- Arabidopsis thaliana (Mouse-ear cress): SPDSYN1 (Q9ZUB3), SPDSYN2 (O48661)
- Archaeoglobus fulgidus (strain ATCC 49558 / DSM 4304 / JCM 9628 / NBRC 100126 / VC-16): speE (O27950)
- Bacillus anthracis: speE1 (Q81JT0), speE2 (Q81X05)
- Bacillus cereus (strain ATCC 10987 / NRS 248): speE (Q72X78)
- Bacillus cereus (strain ATCC 14579 / DSM 31 / CCUG 7414 / JCM 2152 / NBRC 15305 / NCIMB 9373 / NCTC 2599 / NRRL B-3711): speE1 (Q814Q1), speE2 (Q815E8)
- Bacillus cytotoxicus (strain DSM 22905 / CIP 110041 / 391-98 / NVH 391-98): speE (A7GVB2)
- Bacillus mycoides (strain KBAB4) (Bacillus weihenstephanensis): speE (A9VSG3)
- Bacillus subtilis (strain 168): speE (P70998)
- Bifidobacterium longum (strain NCC 2705): speE (Q8G4L4)
- Buchnera aphidicola subsp. Acyrthosiphon pisum (strain 5A): speE (B8D908)
- Buchnera aphidicola subsp. Acyrthosiphon pisum (strain APS) (Acyrthosiphon pisum symbiotic bacterium): speE (P57305)
- Buchnera aphidicola subsp. Acyrthosiphon pisum (strain Tuc7): speE (B8D7B3)
- Buchnera aphidicola subsp. Schizaphis graminum (strain Sg): speE (Q8K9T5)
- Caldanaerobacter subterraneus subsp. tengcongensis (strain DSM 15242 / JCM 11007 / NBRC 100824 / MB4) (Thermoanaerobacter tengcongensis): speE1 (Q8RA94), speE2 (Q8R977)
- Caldicellulosiruptor bescii (strain ATCC BAA-1888 / DSM 6725 / KCTC 15123 / Z-1320) (Anaerocellum thermophilum): speE (B9MRW0)
- Caldicellulosiruptor saccharolyticus (strain ATCC 43494 / DSM 8903 / Tp8T 6331): speE (A4XKM9)
- Chromobacterium violaceum (strain ATCC 12472 / DSM 30191 / JCM 1249 / CCUG 213 / NBRC 12614 / NCIMB 9131 / NCTC 9757 / MK): speE (Q7NQK7)
- Citrobacter koseri (strain ATCC BAA-895 / CDC 4225-83 / SGSC4696): speE (A8ALG8)
- Clostridioides difficile (strain 630) (Peptoclostridium difficile): speE (Q18A85)
- Clostridium acetobutylicum (strain ATCC 824 / DSM 792 / JCM 1419 / IAM 19013 / LMG 5710 / NBRC 13948 / NRRL B-527 / VKM B-1787 / 2291 / W): speE (Q97FX3)
- Clostridium beijerinckii (strain ATCC 51743 / NCIMB 8052) (Clostridium acetobutylicum): speE (A6M1N9)
- Clostridium botulinum (strain Alaska E43 / Type E3): speE (B2V328)
- Clostridium botulinum (strain Eklund 17B / Type B): speE (B2TMY2)
- Clostridium kluyveri (strain ATCC 8527 / DSM 555 / NBRC 12016 / NCIMB 10680 / K1): speE (A5N219)
- Clostridium kluyveri (strain NBRC 12016): speE (B9E5S1)
- Clostridium perfringens (strain 13 / Type A): speE (Q8XMY8)
- Clostridium perfringens (strain ATCC 13124 / DSM 756 / JCM 1290 / NCIMB 6125 / NCTC 8237 / Type A): speE (Q0TTQ7)
- Clostridium perfringens (strain SM101 / Type A): speE (Q0SVK7)
- Clostridium tetani (strain Massachusetts / E88): speE (Q891W4)
- Coffea arabica (Arabian coffee): O82147
- Corynebacterium efficiens (strain DSM 44549 / YS-314 / AJ 12310 / JCM 11189 / NBRC 100395): speE (Q8FMF7)
- Datura stramonium (Jimsonweed) (Common thornapple): Q96556, Q96557
- Desulforudis audaxviator (strain MP104C): speE (B1I5Z0)
- Dictyostelium discoideum (Social amoeba): spsA (Q9XY92)
- Enterobacter sp. (strain 638): speE (A4W6M6)
- Erwinia tasmaniensis (strain DSM 17950 / CFBP 7177 / CIP 109463 / NCPPB 4357 / Et1/99): speE (B2VD21)
- Erythroxylum coca (Coca plant): SPDS1 (A0A9E9KU69), SPMT (A0A9E9KUX0)
- Erythroxylum novogranatense (Peruvian coca) (Erythroxylum coca var. novogranatense): SPDS1 (A0AAV8SEA8), SPMT (A0AAV8SY32)
- Escherichia coli (strain 55989 / EAEC): speE (B7LFY8)
- Escherichia coli (strain ATCC 8739 / DSM 1576 / NBRC 3972 / NCIMB 8545 / WDCM 00012 / Crooks): speE (B1IQL9)
- Escherichia coli (strain K12 / DH10B): speE (B1XC96)
- Escherichia coli (strain K12 / MC4100 / BW2952): speE (C4ZRL4)
- Escherichia coli (strain K12): speE (P09158)
- Escherichia coli (strain SE11): speE (B6HZ96)
- Escherichia coli (strain SMS-3-5 / SECEC): speE (B1LGS2)
- Escherichia coli (strain UTI89 / UPEC): speE (Q1RG70)
- Escherichia coli O127:H6 (strain E2348/69 / EPEC): speE (B7UIG9)
- Escherichia coli O139:H28 (strain E24377A / ETEC): speE (A7ZHL0)
- Escherichia coli O157:H7: speE (P66834)
- Escherichia coli O157:H7 (strain EC4115 / EHEC): speE (B5YZF6)
- Escherichia coli O17:K52:H18 (strain UMN026 / ExPEC): speE (B7N7Z1)
- Escherichia coli O1:K1 / APEC: speE (A1A7G7)
- Escherichia coli O45:K1 (strain S88 / ExPEC): speE (B7MBA4)
- Escherichia coli O6:H1 (strain CFT073 / ATCC 700928 / UPEC): speE (P66833)
- Escherichia coli O6:K15:H31 (strain 536 / UPEC): speE (Q0TLL3)
- Escherichia coli O7:K1 (strain IAI39 / ExPEC): speE (B7NI81)
- Escherichia coli O8 (strain IAI1): speE (B7M162)
- Escherichia coli O81 (strain ED1a): speE (B7MNY3)
- Escherichia coli O9:H4 (strain HS): speE (A7ZW70)
- Escherichia fergusonii (strain ATCC 35469 / DSM 13698 / CCUG 18766 / IAM 14443 / JCM 21226 / LMG 7866 / NBRC 102419 / NCTC 12128 / CDC 0568-73): speE (B7LVY5)
- Halalkalibacterium halodurans (strain ATCC BAA-125 / DSM 18197 / FERM 7344 / JCM 9153 / C-125) (Bacillus halodurans): speE (Q9K6B8)
- Halorhodospira halophila (strain DSM 244 / SL1) (Ectothiorhodospira halophila (strain DSM 244 / SL1)): speE (A1WZR2)
- Hamiltonella defensa subsp. Acyrthosiphon pisum (strain 5AT): speE (C4K3X3)
- Helicobacter acinonychis (strain Sheeba): speE (Q17WL9)
- Helicobacter pylori (strain ATCC 700392 / 26695) (Campylobacter pylori): speE (O25503)
- Helicobacter pylori (strain DSM 105292 / G27): speE (B5Z7J7)
- Helicobacter pylori (strain HPAG1): speE (Q1CT37)
- Helicobacter pylori (strain J99 / ATCC 700824) (Campylobacter pylori J99): speE (Q9ZL11)
- Helicobacter pylori (strain P12): speE (B6JM63)
- Helicobacter pylori (strain Shi470): speE (B2USZ6)
- Homo sapiens (Human): SRM (P19623)
- Hydrogenobaculum sp. (strain Y04AAS1): speE (B4U8W2)
- Hyoscyamus niger (Black henbane): O48658, O48659
- Klebsiella pneumoniae subsp. pneumoniae (strain ATCC 700721 / MGH 78578): speE (A6T4R6)
- Klebsiella variicola (strain 342) (Klebsiella pneumoniae): speE (B5Y1R1)
- Korarchaeum cryptofilum (strain OPF8): speE (B1L5H2)
- Lachnoclostridium phytofermentans (strain ATCC 700394 / DSM 18823 / ISDg) (Clostridium phytofermentans): speE (A9KQ99)
- Lachnospira eligens (strain ATCC 27750 / DSM 3376 / VPI C15-48 / C15-B4) (Eubacterium eligens): speE (C4Z1Q7)
- Leptospira biflexa serovar Patoc (strain Patoc 1 / ATCC 23582 / Paris): speE (B0STV8)
- Leptospira biflexa serovar Patoc (strain Patoc 1 / Ames): speE (B0SI93)
- Leptospira interrogans serogroup Icterohaemorrhagiae serovar Lai (strain 56601): speE1 (Q8EZP1), speE2 (Q8EXA3)
- Leptospira interrogans serogroup Icterohaemorrhagiae serovar copenhageni (strain Fiocruz L1-130): speE (Q72V65)
- Methanocaldococcus jannaschii (strain ATCC 43067 / DSM 2661 / JAL-1 / JCM 10045 / NBRC 100440) (Methanococcus jannaschii): speE (Q57761)
- Methylococcus capsulatus (strain ATCC 33009 / NCIMB 11132 / Bath): speE (Q606H1)
- Moorella thermoacetica (strain ATCC 39073 / JCM 9320): speE (Q2RHH3)
- Mus musculus (Mouse): Srm (Q64674)
- Mycobacterium bovis (strain ATCC BAA-935 / AF2122/97): speE (Q7TY95)
- Mycobacterium tuberculosis (strain ATCC 25618 / H37Rv): speE (P9WGE5)
- Mycobacterium tuberculosis (strain CDC 1551 / Oshkosh): speE (P9WGE4)
- Neisseria meningitidis serogroup A / serotype 4A (strain DSM 15465 / Z2491): speE (P60593)
- Neisseria meningitidis serogroup B (strain ATCC BAA-335 / MC58): speE (P60594)
- Neurospora crassa (strain ATCC 24698 / 74-OR23-1A / CBS 708.71 / DSM 1257 / FGSC 987): spe-3 (Q9Y8H7)
- Nicotiana sylvestris (Wood tobacco) (South American tobacco): O48660
- Nitrosococcus oceani (strain ATCC 19707 / BCRC 17464 / JCM 30415 / NCIMB 11848 / C-107): speE (Q3JDL8)
- Nitrosomonas europaea (strain ATCC 19718 / CIP 103999 / KCTC 2705 / NBRC 14298): speE (Q82XD4)
- Oceanobacillus iheyensis (strain DSM 14371 / CIP 107618 / JCM 11309 / KCTC 3954 / HTE831): speE (Q8CV14)
- Oryza sativa subsp. japonica (Rice): SPDSYN1 (Q9SMB1)
- Parasynechococcus marenigrum (strain WH8102): speE (Q7U3L0)
- Pectobacterium atrosepticum (strain SCRI 1043 / ATCC BAA-672) (Erwinia carotovora subsp. atroseptica): speE (Q6D1W4)
- Pectobacterium carotovorum subsp. carotovorum (strain PC1): speE (C6DC58)
- Photorhabdus laumondii subsp. laumondii (strain DSM 15139 / CIP 105565 / TT01) (Photorhabdus luminescens subsp. laumondii): speE (Q7N892)
- Picrophilus torridus (strain ATCC 700027 / DSM 9790 / JCM 10055 / NBRC 100828 / KAW 2/3): speE (Q6L1F4)
- Pisum sativum (Garden pea) (Lathyrus oleraceus): SPDSYN1 (Q9ZTR1), SPDSYN2 (Q9ZTR0)
- Prochlorococcus marinus (strain AS9601): speE (A2BTR7)
- Prochlorococcus marinus (strain MIT 9215): speE (A8G7J0)
- Prochlorococcus marinus (strain MIT 9301): speE (A3PFH4)
- Prochlorococcus marinus (strain MIT 9303): speE (A2CDX0)
- Prochlorococcus marinus (strain MIT 9312): speE (Q317V6)
- Prochlorococcus marinus (strain MIT 9313): speE (Q7V3X3)
- Prochlorococcus marinus (strain MIT 9515): speE (A2BZ72)
- Prochlorococcus marinus (strain NATL1A): speE (A2C5F4)
- Prochlorococcus marinus (strain NATL2A): speE (Q46IA2)
- Prochlorococcus marinus (strain SARG / CCMP1375 / SS120): speE (Q7V9I5)
- Prochlorococcus marinus subsp. pastoris (strain CCMP1986 / NIES-2087 / MED4): speE (Q7UZI0)
- Pseudomonas aeruginosa (strain ATCC 15692 / DSM 22644 / CIP 104116 / JCM 14847 / LMG 12228 / 1C / PRS 101 / PAO1): speE1 (Q9X6R0), speE2 (Q9HV34)
- Pseudomonas syringae pv. tomato (strain ATCC BAA-871 / DC3000): speE (Q884N3)
- Pyrobaculum arsenaticum (strain DSM 13514 / JCM 11321 / PZ6): speE (A4WHN0)
- Pyrobaculum calidifontis (strain DSM 21063 / JCM 11548 / VA1): speE (A3MU81)
- Pyrobaculum islandicum (strain DSM 4184 / JCM 9189 / GEO3): speE (A1RU43)
- Pyrobaculum neutrophilum (strain DSM 2338 / JCM 9278 / NBRC 100436 / V24Sta) (Thermoproteus neutrophilus): speE (B1YB61)
- Pyrococcus abyssi (strain GE5 / Orsay): speE (Q9V277)
- Pyrococcus furiosus (strain ATCC 43587 / DSM 3638 / JCM 8422 / Vc1): speE (Q8U4G1)
- Pyrococcus horikoshii (strain ATCC 700860 / DSM 12428 / JCM 9974 / NBRC 100139 / OT-3): speE (O57950)
- Ralstonia nicotianae (strain ATCC BAA-1114 / GMI1000) (Ralstonia solanacearum): speE1 (Q8XQC8), speE2 (Q8XQC5)
- Rhodopirellula baltica (strain DSM 10527 / NCIMB 13988 / SH1): speE (Q7UWD1)
- Ruegeria sp. (strain TM1040) (Silicibacter sp.): speE (Q1GGU4)
- Saccharolobus islandicus (strain L.S.2.15 / Lassen #1) (Sulfolobus islandicus): speE (C3MQ26)
- Saccharolobus islandicus (strain M.14.25 / Kamchatka #1) (Sulfolobus islandicus): speE (C3MVE5)
- Saccharolobus islandicus (strain M.16.27) (Sulfolobus islandicus): speE (C3N5P4)
- Saccharolobus islandicus (strain M.16.4 / Kamchatka #3) (Sulfolobus islandicus): speE (C4KHC0)
- Saccharolobus islandicus (strain Y.G.57.14 / Yellowstone #1) (Sulfolobus islandicus): speE (C3NEA8)
- Saccharolobus islandicus (strain Y.N.15.51 / Yellowstone #2) (Sulfolobus islandicus): speE (C3NHE1)
- Saccharolobus solfataricus (strain ATCC 35092 / DSM 1617 / JCM 11322 / P2) (Sulfolobus solfataricus): speE (Q9UXE4)
- Saccharomyces cerevisiae (strain ATCC 204508 / S288c) (Baker's yeast): SPE3 (Q12074)
- Salmonella agona (strain SL483): speE (B5F815)
- Salmonella arizonae (strain ATCC BAA-731 / CDC346-86 / RSK2980): speE (A9MPN3)
- Salmonella choleraesuis (strain SC-B67): speE (Q57T89)
- Salmonella dublin (strain CT_02021853): speE (B5FIB4)
- Salmonella enteritidis PT4 (strain P125109): speE (B5R2R5)
- Salmonella gallinarum (strain 287/91 / NCTC 13346): speE (B5RHA5)
- Salmonella heidelberg (strain SL476): speE (B4TJD2)
- Salmonella newport (strain SL254): speE (B4SU91)
- Salmonella paratyphi A (strain AKU_12601): speE (B5BL97)
- Salmonella paratyphi A (strain ATCC 9150 / SARB42): speE (Q5PDA0)
- Salmonella paratyphi B (strain ATCC BAA-1250 / SPB7): speE (A9MZR2)
- Salmonella paratyphi C (strain RKS4594): speE (C0Q5M7)
- Salmonella schwarzengrund (strain CVM19633): speE (B4TXL7)
- Salmonella typhi: speE (Q8Z9E2)
- Salmonella typhimurium (strain LT2 / SGSC1412 / ATCC 700720): speE (Q8ZRS3)
- Schizosaccharomyces pombe (strain 972 / ATCC 24843) (Fission yeast): SPBC12C2.07c (Q09741)
- Serratia proteamaculans (strain 568): speE (A8GJ06)
- Shewanella oneidensis (strain ATCC 700550 / JCM 31522 / CIP 106686 / LMG 19005 / NCIMB 14063 / MR-1): speE (Q8EAX8)
- Shigella boydii serotype 18 (strain CDC 3083-94 / BS512): speE (B2U2X0)
- Shigella boydii serotype 4 (strain Sb227): speE (Q326B5)
- Shigella dysenteriae serotype 1 (strain Sd197): speE (Q32K90)
- Shigella flexneri: speE (Q83MF0)
- Shigella flexneri serotype 5b (strain 8401): speE (Q0T879)
- Shigella sonnei (strain Ss046): speE (Q3Z5N9)
- Shouchella clausii (strain KSM-K16) (Alkalihalobacillus clausii): speE (Q5WB31)
- Sodalis glossinidius (strain morsitans): speE (Q2NVS1)
- Solanum lycopersicum (Tomato) (Lycopersicon esculentum): SPDSYN (Q9ZS45)
- Stenotrophomonas maltophilia (strain K279a): speE (B2FKR1)
- Stenotrophomonas maltophilia (strain R551-3): speE (B4SM23)
- Streptococcus pneumoniae (strain ATCC BAA-255 / R6): speE (P66836)
- Streptococcus pneumoniae serotype 4 (strain ATCC BAA-334 / TIGR4): speE (P66835)
- Streptococcus uberis (strain ATCC BAA-854 / 0140J): speE (B9DUY3)
- Streptomyces avermitilis (strain ATCC 31267 / DSM 46492 / JCM 5070 / NBRC 14893 / NCIMB 12804 / NRRL 8165 / MA-4680): speE (Q82EU4)
- Streptomyces coelicolor (strain ATCC BAA-471 / A3(2) / M145): speE1 (Q9L091), speE2 (Q9X8S2)
- Sulfolobus acidocaldarius (strain ATCC 33909 / DSM 639 / JCM 8929 / NBRC 15157 / NCIMB 11770): speE (Q4JAZ8)
- Sulfurisphaera tokodaii (strain DSM 16993 / JCM 10545 / NBRC 100140 / 7) (Sulfolobus tokodaii): speE (Q975S5)
- Synechococcus elongatus (strain ATCC 33912 / PCC 7942 / FACHB-805) (Anacystis nidulans R2): speE (Q31QK9)
- Synechococcus sp. (strain ATCC 27144 / PCC 6301 / SAUG 1402/1) (Anacystis nidulans): speE (Q5N3N4)
- Synechococcus sp. (strain CC9311): speE (Q0I685)
- Synechococcus sp. (strain JA-2-3B'a(2-13)) (Cyanobacteria bacterium Yellowstone B-Prime): speE (Q2JQ57)
- Synechococcus sp. (strain JA-3-3Ab) (Cyanobacteria bacterium Yellowstone A-Prime): speE (Q2JQS1)
- Thermoanaerobacter pseudethanolicus (strain ATCC 33223 / 39E) (Clostridium thermohydrosulfuricum): speE (B0K9I5)
- Thermoanaerobacter sp. (strain X514): speE (B0K172)
- Thermococcus kodakarensis (strain ATCC BAA-918 / JCM 12380 / KOD1) (Pyrococcus kodakaraensis (strain KOD1)): speE (Q5JFG9)
- Thermococcus onnurineus (strain NA1): speE (B6YXJ9)
- Thermoplasma acidophilum (strain ATCC 25905 / DSM 1728 / JCM 9062 / NBRC 15155 / AMRC-C165): speE (Q9HL75)
- Thermoplasma volcanium (strain ATCC 51530 / DSM 4299 / JCM 9571 / NBRC 15438 / GSS1): speE (Q97BN7)
- Thermotoga maritima (strain ATCC 43589 / DSM 3109 / JCM 10099 / NBRC 100826 / MSB8): speE (Q9WZC2)
- Thermotoga neapolitana (strain ATCC 49049 / DSM 4359 / NBRC 107923 / NS-E): speE (B9KAY3)
- Thermotoga petrophila (strain ATCC BAA-488 / DSM 13995 / JCM 10881 / RKU-1): speE (A5IJD3)
- Thermus thermophilus (strain ATCC BAA-163 / DSM 7039 / HB27): speE (Q72K55)
- Thioalkalivibrio sulfidiphilus (strain HL-EbGR7): speE (B8GQ45)
- Vibrio vulnificus (strain CMCP6): speE (Q8D3Q3)
- Vibrio vulnificus (strain YJ016): speE (Q7MF74)
- Wolinella succinogenes (strain ATCC 29543 / DSM 1740 / CCUG 13145 / JCM 31913 / LMG 7466 / NCTC 11488 / FDC 602W) (Vibrio succinogenes): speE (Q7M7Q6)
- Xanthomonas campestris pv. campestris (strain 8004): speE (Q4UPN0)
- Xanthomonas campestris pv. campestris (strain ATCC 33913 / DSM 3586 / NCPPB 528 / LMG 568 / P 25): speE (Q8P447)
- Xanthomonas campestris pv. campestris (strain B100): speE (B0RXN7)
- Xanthomonas citri pv. citri (strain 306): speE (Q8PFQ4)
- Xanthomonas euvesicatoria pv. vesicatoria (strain 85-10) (Xanthomonas campestris pv. vesicatoria): speE (Q3BN93)
- Xanthomonas oryzae pv. oryzae (strain KACC10331 / KXO85): speE (Q5H6E7)
- Xanthomonas oryzae pv. oryzae (strain MAFF 311018): speE (Q2P928)
- Xanthomonas oryzae pv. oryzae (strain PXO99A): speE (B2SHF6)
- Xylella fastidiosa (strain 9a5c): speE (Q9PH03)
- Xylella fastidiosa (strain M12): speE (B0U1H5)
- Xylella fastidiosa (strain M23): speE (B2I6M0)
- Xylella fastidiosa (strain Temecula1 / ATCC 700964): speE (Q87F26)
- Yersinia enterocolitica serotype O:8 / biotype 1B (strain NCTC 13174 / 8081): speE (A1JJM8)
- Yersinia pestis: speE (Q8ZBJ8)
- Yersinia pestis (strain Pestoides F): speE (A4TPU4)
- Yersinia pestis bv. Antiqua (strain Angola): speE (A9R1H4)
- Yersinia pestis bv. Antiqua (strain Antiqua): speE (Q1C3U7)
- Yersinia pestis bv. Antiqua (strain Nepal516): speE (Q1CLX1)
- Yersinia pseudotuberculosis serotype I (strain IP32953): speE (Q66EH3)
- Yersinia pseudotuberculosis serotype IB (strain PB1/+): speE (B2K4I2)
- Yersinia pseudotuberculosis serotype O:1b (strain IP 31758): speE (A7FM33)
- Yersinia pseudotuberculosis serotype O:3 (strain YPIII): speE (B1JK45)
